The FitzHugh-Nagumo Simplified Cardiac Myocyte Model (CellML model, repository mryzhii/Simplified-pacemaker-cell-models)

Publication: PMID 8796189, PMID 

This version of the model has been curated by Penny Noble using COR and is also known to read in to JSim and PCEnv. There is also a PCEnv session file associated with this model.
Often it is not necessary to model the ionic currents of a cell with the accuracy and complexity inherent in the biophysically based models. With a view to investigating phenomena on a larger spatial and temporal scale, several ionic current models have been developed that do not seek to model subcellular processes but only to provide an action potential at a minimal computational cost.
The FitzHugh-Nagumo model (1961) is based on the cubic excitation model (see The Polynomial Model, 1975), but it also includes a recovery variable so both depolarisation and repolarisation can be modelled. In 1994, Rogers and McCulloch modified the original model to generate a more realistic action potential. The velocity of the upstroke was increased and the large hyperpolarisation at the end of the recovery phase was removed. The model parameters were also updated. In 1996, this form of the already modified FitzHugh_Nagumo model was further updated by Aliev and Panfilov. They altered the equation which modelled the change of the recovery variable to provide a more realistic restitution period and to allow for reentrant phenomena.
The complete original paper references are cited below:
Impulses and physiological states in theoretical models of nerve membrane, FitzHugh, R.A., 1961, Biophys. J. , 1, 445-466.
An active pulse transmission line simulating nerve axon, Nagumo, J., Animoto, S., Yoshizawa, S., 1962, Proc. Inst. Radio Engineers, 50, 2061-2070.
A collocation-Galerkin finite element model of cardiac action potential propagation, Rogers, J.M., McCulloch, A.D., 1994a, IEEE Trans. Biomed. Eng. , 41, 743-757.
A simple two-variable model of cardiac excitation, Aliev, R.R. and Panfilov, A.V., 1996, Chaos, Solitons and Fractals , 7, 293-301. PubMed ID: 8796189
The raw CellML description of the simplified cardiac myocyte models can be downloaded in various formats as described in . For an example of a more complete documentation for an electrophysiological model, see The Hodgkin-Huxley Squid Axon Model, 1952.

Component Main
  values: u = 0.01, v = 0.01, ct = 0.0775, b = 0.01, a = 0.13, eps0 = 0.002, k = 8, mu1 = 0.2, mu2 = 0.3
  I = {0 if t >= 0 and t <= 0.5; otherwise 0}
  d(u)/dt = ct * (k * u * (u + b) * (1 - u) - u * v) + I
  d(v)/dt = ct * (eps0 + v * mu1 / (u + mu2)) * (-v - k * u * (u - a - 1))